1-deoxy-D-xylulose 5-phosphate biosynthesis in Shewanella woodyi (strain ATCC 51908 / MS32)

Class: Metabolic intermediate biosynthesis

Sub-pathway: 1-deoxy-D-xylulose 5-phosphate from D-glyceraldehyde 3-phosphate and pyruvate
Step 1 of 1: 1-deoxy-D-xylulose-5-phosphate synthase, gene dxs (Swoo_3478), UniProt B1KQY8, EC 2.2.1.7
  D-glyceraldehyde 3-phosphate + pyruvate + H(+) = 1-deoxy-D-xylulose 5-phosphate + CO2 [RHEA:12605]
  Cofactors: Mg(2+), thiamine diphosphate
  Evidence for the pathway: by sequence model
